Left side:
- 3,3'-diiodo-L-thyronine sulfate [3,3'-diiodo-L-thyronine sulfate(1−)]: CHEBI:176515; formula C15H12I2NO7S, charge -1; SMILES [NH3+][C@@H](Cc1ccc(Oc2ccc(OS(=O)(=O)[O-])c(I)c2)c(I)c1)C(=O)[O-]
- iodide: CHEBI:16382; formula I, charge -1; SMILES [I-]
- A [hydrogen acceptor]: CHEBI:13193; formula R, charge 0; SMILES *
- H(+) [hydron]: CHEBI:15378; formula H, charge 1; SMILES [H+]
Right side:
- 3,3',5'-triiodo-L-thyronine sulfate [3,3',5'-triiodo-L-thyronine sulfate(1−)]: CHEBI:176513; formula C15H11I3NO7S, charge -1; SMILES [NH3+][C@@H](Cc1ccc(Oc2cc(I)c(OS(=O)(=O)[O-])c(I)c2)c(I)c1)C(=O)[O-]
- AH2 [hydrogen donor]: CHEBI:17499; formula H2R, charge 0; SMILES [H]*[H]
Reaction SMILES (left to right): [NH3+][C@@H](CC1=CC=C(OC2=CC(I)=C(OS(=O)(=O)[O-])C=C2)C(I)=C1)C(=O)[O-].[I-].*.[H+]>>[NH3+][C@@H](CC1=CC=C(OC2=CC(I)=C(OS(=O)(=O)[O-])C(I)=C2)C(I)=C1)C(=O)[O-].[H]*[H]
Status: approved, chemically balanced.

Enzymes curated in Swiss-Prot (10 proteins, 10 organisms):
- Rattus norvegicus (Rat): Dio1, Type I iodothyronine deiodinase (P24389; physiological direction right-to-left; experimental; PMID:4006868)
- Canis lupus familiaris (Dog) (Canis familiaris): DIO1, Type I iodothyronine deiodinase (P49894; physiological direction right-to-left; by similarity)
- Felis catus (Cat) (Felis silvestris catus): DIO1, Type I iodothyronine deiodinase (Q6V915; physiological direction right-to-left; by similarity)
- Gallus gallus (Chicken): DIO1, Type I iodothyronine deiodinase (O42411; physiological direction right-to-left; by similarity)
- Homo sapiens (Human): DIO1, Type I iodothyronine deiodinase (P49895; physiological direction right-to-left; by similarity)
- Mus musculus (Mouse): Dio1, Type I iodothyronine deiodinase (Q61153; physiological direction right-to-left; by similarity)
- Oryctolagus cuniculus (Rabbit): DIO1, Type I iodothyronine deiodinase (A4GT88; physiological direction right-to-left; by similarity)
- Suncus murinus (Asian house shrew) (Musk shrew): DIO1, Type I iodothyronine deiodinase (Q95N00; physiological direction right-to-left; by similarity)
- Sus scrofa (Pig): DIO1, Type I iodothyronine deiodinase (Q6QN13; physiological direction right-to-left; by similarity)
- Xenopus laevis (African clawed frog): dio1, Type I iodothyronine deiodinase (Q2QEI3; physiological direction right-to-left; by similarity)

Literature: PMID:4006868

These participants make up RHEA:83831: 3,3'-diiodo-L-thyronine sulfate + iodide + A + H(+) = 3,3',5'-triiodo-L-thyronine sulfate + AH2
